Organism: Mus musculus
Source: miRTarBase
Content: experimentally tested microRNA to target interactions; genes are those of the organism named

Weak evidence from HITS-CLIP, PMID 19536157 (2):
Abca6, Cdk12

Weak evidence from HITS-CLIP, PMID 21258322 (5):
- Gjc3 (gap junction protein, gamma 3)
- Ikzf2 (IKAROS family zinc finger 2)
- Il5ra (interleukin 5 receptor, alpha)
- Tnfrsf10b (tumor necrosis factor receptor superfamily, member 10b)
- Zfp300 (zinc finger protein 300)

Weak evidence from HITS-CLIP, PMID 23597149 (3):
- Zfp92 (zinc finger protein 92)
- Igf2 (insulin-like growth factor 2)
- Slc1a2 (solute carrier family 1 (glial high affinity glutamate transporter), member 2)

Weak evidence from HITS-CLIP, PMID 25083871 (17):
- Fbxl17 (F-box and leucine-rich repeat protein 17)
- Tll1 (tolloid-like)
- Tbx22 (T-box 22)
- Akap7 (A kinase anchor protein 7)
- Cysltr1 (cysteinyl leukotriene receptor 1)
- Usp6nl (USP6 N-terminal like)
- Zfp874b (zinc finger protein 874b)
- Ttc7 (tetratricopeptide repeat domain 7)
- Irx2 (Iroquois homeobox 2)
- Gskip (GSK3B interacting protein)
- Ccdc82 (coiled-coil domain containing 82)
- Grhl3 (grainyhead like transcription factor 3)
- Fndc1 (fibronectin type III domain containing 1)
- Cd200r1 (CD200 receptor 1)
- Tnrc6b (trinucleotide repeat containing 6b)
- Wnt7a (WNT family member 7A)
- Dnm3 (dynamin 3)

microRNA: mmu-miR-669j
